Curated chemical-gene interactions, Comparative Toxicogenomics Database (part 7 of 31)
Organism: Homo sapiens

- [INS protein co-treated with Dexamethasone co-treated with 1-Methyl-3-isobutylxanthine co-treated with the compound co-treated with bisphenol S] results in increased expression of CNN3 mRNA (PMID 28628672)
- [INS protein co-treated with Dexamethasone co-treated with 1-Methyl-3-isobutylxanthine co-treated with the compound co-treated with bisphenol S] results in decreased expression of CNOT11 mRNA (PMID 28628672)
- [INS protein co-treated with Dexamethasone co-treated with 1-Methyl-3-isobutylxanthine co-treated with the compound co-treated with bisphenol F] results in increased expression of CNOT4 mRNA (PMID 28628672)
- [INS protein co-treated with Dexamethasone co-treated with 1-Methyl-3-isobutylxanthine co-treated with the compound co-treated with bisphenol A] results in increased expression of CNOT8 mRNA (PMID 28628672)
- [INS protein co-treated with Dexamethasone co-treated with 1-Methyl-3-isobutylxanthine co-treated with the compound co-treated with bisphenol A] results in increased expression of CNPY3 mRNA (PMID 28628672)
- [INS protein co-treated with Dexamethasone co-treated with 1-Methyl-3-isobutylxanthine co-treated with the compound co-treated with bisphenol A] results in increased expression of CNPY4 mRNA (PMID 28628672)
- [INS protein co-treated with Dexamethasone co-treated with 1-Methyl-3-isobutylxanthine co-treated with the compound co-treated with bisphenol F] results in decreased expression of CNR1 mRNA (PMID 28628672)
- [INS protein co-treated with Dexamethasone co-treated with 1-Methyl-3-isobutylxanthine co-treated with the compound] results in increased expression of CNR1 mRNA (PMID 28628672)
- [INS protein co-treated with Dexamethasone co-treated with 1-Methyl-3-isobutylxanthine co-treated with the compound co-treated with bisphenol F] results in increased expression of COA3 mRNA (PMID 28628672)
- [INS protein co-treated with Dexamethasone co-treated with 1-Methyl-3-isobutylxanthine co-treated with the compound co-treated with bisphenol A] results in increased expression of COA5 mRNA (PMID 28628672)
- [INS protein co-treated with Dexamethasone co-treated with 1-Methyl-3-isobutylxanthine co-treated with the compound co-treated with bisphenol A] results in increased expression of COASY mRNA (PMID 28628672)
- [INS protein co-treated with Dexamethasone co-treated with 1-Methyl-3-isobutylxanthine co-treated with the compound co-treated with bisphenol F] results in decreased expression of COL12A1 mRNA (PMID 28628672)
- [INS protein co-treated with Dexamethasone co-treated with 1-Methyl-3-isobutylxanthine co-treated with the compound co-treated with bisphenol S] results in decreased expression of COL12A1 mRNA (PMID 28628672)
- [INS protein co-treated with Dexamethasone co-treated with 1-Methyl-3-isobutylxanthine co-treated with the compound co-treated with bisphenol F] results in decreased expression of COL18A1 mRNA (PMID 28628672)
- the compound inhibits the reaction [IL1B protein results in decreased expression of COL1A1 mRNA] (PMID 8971655)
- [INS protein co-treated with Dexamethasone co-treated with 1-Methyl-3-isobutylxanthine co-treated with the compound co-treated with bisphenol S] results in increased expression of COL21A1 mRNA (PMID 28628672)
- [INS protein co-treated with Dexamethasone co-treated with 1-Methyl-3-isobutylxanthine co-treated with the compound co-treated with bisphenol A] results in decreased expression of COL4A6 mRNA (PMID 28628672)
- [INS protein co-treated with Dexamethasone co-treated with 1-Methyl-3-isobutylxanthine co-treated with the compound co-treated with bisphenol A] results in decreased expression of COL6A1 mRNA (PMID 28628672)
- [INS protein co-treated with Dexamethasone co-treated with 1-Methyl-3-isobutylxanthine co-treated with the compound co-treated with bisphenol S] results in decreased expression of COL6A1 mRNA (PMID 28628672)
- [INS protein co-treated with Dexamethasone co-treated with 1-Methyl-3-isobutylxanthine co-treated with the compound co-treated with bisphenol A] results in decreased expression of COL7A1 mRNA (PMID 28628672)
- [INS protein co-treated with Dexamethasone co-treated with 1-Methyl-3-isobutylxanthine co-treated with the compound co-treated with bisphenol F] results in decreased expression of COL7A1 mRNA (PMID 28628672)
- [INS protein co-treated with Dexamethasone co-treated with 1-Methyl-3-isobutylxanthine co-treated with the compound] results in increased expression of COL8A1 mRNA (PMID 28628672)
- [INS protein co-treated with Dexamethasone co-treated with 1-Methyl-3-isobutylxanthine co-treated with the compound] results in decreased expression of COL8A2 mRNA (PMID 28628672)
- [INS protein co-treated with Dexamethasone co-treated with 1-Methyl-3-isobutylxanthine co-treated with the compound co-treated with bisphenol A] results in increased expression of COLEC11 mRNA (PMID 28628672)
- [INS protein co-treated with Dexamethasone co-treated with 1-Methyl-3-isobutylxanthine co-treated with the compound co-treated with bisphenol F] results in increased expression of COLEC11 mRNA (PMID 28628672)
- [INS protein co-treated with Dexamethasone co-treated with 1-Methyl-3-isobutylxanthine co-treated with the compound co-treated with bisphenol S] results in increased expression of COLEC11 mRNA (PMID 28628672)
- [INS protein co-treated with Dexamethasone co-treated with 1-Methyl-3-isobutylxanthine co-treated with the compound co-treated with bisphenol A] results in increased expression of COLGALT2 mRNA (PMID 28628672)
- [INS protein co-treated with Dexamethasone co-treated with 1-Methyl-3-isobutylxanthine co-treated with the compound co-treated with bisphenol F] results in increased expression of COLGALT2 mRNA (PMID 28628672)
- [INS protein co-treated with Dexamethasone co-treated with 1-Methyl-3-isobutylxanthine co-treated with the compound co-treated with bisphenol F] results in increased expression of COMMD1 mRNA (PMID 28628672)
- [INS protein co-treated with Dexamethasone co-treated with 1-Methyl-3-isobutylxanthine co-treated with the compound co-treated with bisphenol A] results in increased expression of COMMD10 mRNA (PMID 28628672)
- [INS protein co-treated with Dexamethasone co-treated with 1-Methyl-3-isobutylxanthine co-treated with the compound co-treated with bisphenol A] results in increased expression of COMMD2 mRNA (PMID 28628672)
- [INS protein co-treated with Dexamethasone co-treated with 1-Methyl-3-isobutylxanthine co-treated with the compound co-treated with bisphenol F] results in increased expression of COMMD6 mRNA (PMID 28628672)
- [INS protein co-treated with Dexamethasone co-treated with 1-Methyl-3-isobutylxanthine co-treated with the compound co-treated with bisphenol S] results in increased expression of COMMD6 mRNA (PMID 28628672)
- [INS protein co-treated with Dexamethasone co-treated with 1-Methyl-3-isobutylxanthine co-treated with the compound co-treated with bisphenol F] results in increased expression of COPG1 mRNA (PMID 28628672)
- [INS protein co-treated with Dexamethasone co-treated with 1-Methyl-3-isobutylxanthine co-treated with the compound co-treated with bisphenol A] results in decreased expression of COPS7A mRNA (PMID 28628672)
- [INS protein co-treated with Dexamethasone co-treated with 1-Methyl-3-isobutylxanthine co-treated with the compound co-treated with bisphenol F] results in increased expression of COPZ1 mRNA (PMID 28628672)
- [INS protein co-treated with Dexamethasone co-treated with 1-Methyl-3-isobutylxanthine co-treated with the compound co-treated with bisphenol A] results in increased expression of COPZ2 mRNA (PMID 28628672)
- [INS protein co-treated with Dexamethasone co-treated with 1-Methyl-3-isobutylxanthine co-treated with the compound co-treated with bisphenol F] results in increased expression of COPZ2 mRNA (PMID 28628672)
- [INS protein co-treated with Dexamethasone co-treated with 1-Methyl-3-isobutylxanthine co-treated with the compound co-treated with bisphenol S] results in decreased expression of COQ8B mRNA (PMID 28628672)
- [INS protein co-treated with Dexamethasone co-treated with 1-Methyl-3-isobutylxanthine co-treated with the compound co-treated with bisphenol F] results in increased expression of CORO1C mRNA (PMID 28628672)
- [INS protein co-treated with Dexamethasone co-treated with 1-Methyl-3-isobutylxanthine co-treated with the compound co-treated with bisphenol S] results in increased expression of CORO2A mRNA (PMID 28628672)
- [INS protein co-treated with Dexamethasone co-treated with 1-Methyl-3-isobutylxanthine co-treated with the compound co-treated with bisphenol A] results in increased expression of CORO2B mRNA (PMID 28628672)
- [INS protein co-treated with Dexamethasone co-treated with 1-Methyl-3-isobutylxanthine co-treated with the compound co-treated with bisphenol S] results in decreased expression of CORO6 mRNA (PMID 28628672)
- [INS protein co-treated with Dexamethasone co-treated with 1-Methyl-3-isobutylxanthine co-treated with the compound co-treated with bisphenol A] results in decreased expression of COTL1 mRNA (PMID 28628672)
- [INS protein co-treated with Dexamethasone co-treated with 1-Methyl-3-isobutylxanthine co-treated with the compound co-treated with bisphenol A] results in increased expression of COX11 mRNA (PMID 28628672)
- [INS protein co-treated with Dexamethasone co-treated with 1-Methyl-3-isobutylxanthine co-treated with the compound co-treated with bisphenol F] results in increased expression of COX16 mRNA (PMID 28628672)
- [INS protein co-treated with Dexamethasone co-treated with 1-Methyl-3-isobutylxanthine co-treated with the compound co-treated with bisphenol S] results in decreased expression of COX20 mRNA (PMID 28628672)
- [INS protein co-treated with Dexamethasone co-treated with 1-Methyl-3-isobutylxanthine co-treated with the compound co-treated with bisphenol A] results in decreased expression of COX6B2 mRNA (PMID 28628672)
- [INS protein co-treated with Dexamethasone co-treated with 1-Methyl-3-isobutylxanthine co-treated with the compound co-treated with bisphenol F] results in increased expression of COX6B2 mRNA (PMID 28628672)
- [INS protein co-treated with Dexamethasone co-treated with 1-Methyl-3-isobutylxanthine co-treated with the compound co-treated with bisphenol F] results in increased expression of COX7B mRNA (PMID 28628672)
- [INS protein co-treated with Dexamethasone co-treated with 1-Methyl-3-isobutylxanthine co-treated with the compound co-treated with bisphenol S] results in increased expression of COX7B mRNA (PMID 28628672)
- [INS protein co-treated with Dexamethasone co-treated with 1-Methyl-3-isobutylxanthine co-treated with the compound co-treated with bisphenol A] results in decreased expression of CPAP mRNA (PMID 28628672)
- [INS protein co-treated with Dexamethasone co-treated with 1-Methyl-3-isobutylxanthine co-treated with the compound co-treated with bisphenol S] results in increased expression of CPE mRNA (PMID 28628672)
- [INS protein co-treated with Dexamethasone co-treated with 1-Methyl-3-isobutylxanthine co-treated with the compound co-treated with bisphenol A] results in decreased expression of CPEB2 mRNA (PMID 28628672)
- [INS protein co-treated with Dexamethasone co-treated with 1-Methyl-3-isobutylxanthine co-treated with the compound co-treated with bisphenol F] results in decreased expression of CPEB2 mRNA (PMID 28628672)
- [INS protein co-treated with Dexamethasone co-treated with 1-Methyl-3-isobutylxanthine co-treated with the compound co-treated with bisphenol S] results in decreased expression of CPEB2 mRNA (PMID 28628672)
- [INS protein co-treated with Dexamethasone co-treated with 1-Methyl-3-isobutylxanthine co-treated with the compound co-treated with bisphenol A] results in decreased expression of CPED1 mRNA (PMID 28628672)
- [INS protein co-treated with Dexamethasone co-treated with 1-Methyl-3-isobutylxanthine co-treated with the compound co-treated with bisphenol F] results in decreased expression of CPED1 mRNA (PMID 28628672)
- [INS protein co-treated with Dexamethasone co-treated with 1-Methyl-3-isobutylxanthine co-treated with the compound co-treated with bisphenol A] results in decreased expression of CPT1A mRNA (PMID 28628672)
- [INS protein co-treated with Dexamethasone co-treated with 1-Methyl-3-isobutylxanthine co-treated with the compound co-treated with bisphenol S] results in decreased expression of CPT1A mRNA (PMID 28628672)
- [INS protein co-treated with Dexamethasone co-treated with 1-Methyl-3-isobutylxanthine co-treated with the compound co-treated with bisphenol A] results in decreased expression of CPTP mRNA (PMID 28628672)
- [INS protein co-treated with Dexamethasone co-treated with 1-Methyl-3-isobutylxanthine co-treated with the compound co-treated with bisphenol A] results in increased expression of CPZ mRNA (PMID 28628672)
- [INS protein co-treated with Dexamethasone co-treated with 1-Methyl-3-isobutylxanthine co-treated with the compound co-treated with bisphenol F] results in increased expression of CRABP2 mRNA (PMID 28628672)
- [INS protein co-treated with Dexamethasone co-treated with 1-Methyl-3-isobutylxanthine co-treated with the compound co-treated with bisphenol F] results in increased expression of CRADD mRNA (PMID 28628672)
- [INS protein co-treated with Dexamethasone co-treated with 1-Methyl-3-isobutylxanthine co-treated with the compound co-treated with bisphenol A] results in increased expression of CREBRF mRNA (PMID 28628672)
- [INS protein co-treated with Dexamethasone co-treated with 1-Methyl-3-isobutylxanthine co-treated with the compound] results in increased expression of CRISPLD2 mRNA (PMID 28628672)
- [INS protein co-treated with Dexamethasone co-treated with 1-Methyl-3-isobutylxanthine co-treated with the compound co-treated with bisphenol F] results in decreased expression of CRK mRNA (PMID 28628672)
- [INS protein co-treated with Dexamethasone co-treated with 1-Methyl-3-isobutylxanthine co-treated with the compound co-treated with bisphenol F] results in increased expression of CRNDE mRNA (PMID 28628672)
- [INS protein co-treated with Dexamethasone co-treated with 1-Methyl-3-isobutylxanthine co-treated with the compound co-treated with bisphenol S] results in decreased expression of CRTC2 mRNA (PMID 28628672)
- [INS protein co-treated with Dexamethasone co-treated with 1-Methyl-3-isobutylxanthine co-treated with the compound co-treated with bisphenol A] results in increased expression of CRY2 mRNA (PMID 28628672)
- [INS protein co-treated with Dexamethasone co-treated with 1-Methyl-3-isobutylxanthine co-treated with the compound co-treated with bisphenol A] results in decreased expression of CSAD mRNA (PMID 28628672)
- [INS protein co-treated with Dexamethasone co-treated with 1-Methyl-3-isobutylxanthine co-treated with the compound co-treated with bisphenol S] results in decreased expression of CSAD mRNA (PMID 28628672)
- [INS protein co-treated with Dexamethasone co-treated with 1-Methyl-3-isobutylxanthine co-treated with the compound] results in increased expression of CSAD mRNA (PMID 28628672)
- [INS protein co-treated with Dexamethasone co-treated with 1-Methyl-3-isobutylxanthine co-treated with the compound] results in decreased expression of CSRP2 mRNA (PMID 28628672)
- [INS protein co-treated with Dexamethasone co-treated with 1-Methyl-3-isobutylxanthine co-treated with the compound co-treated with bisphenol A] results in increased expression of CST5 mRNA (PMID 28628672)
- [INS protein co-treated with Dexamethasone co-treated with 1-Methyl-3-isobutylxanthine co-treated with the compound co-treated with bisphenol F] results in increased expression of CST5 mRNA (PMID 28628672)
- [INS protein co-treated with Dexamethasone co-treated with 1-Methyl-3-isobutylxanthine co-treated with the compound co-treated with bisphenol S] results in increased expression of CSTA mRNA (PMID 28628672)
- [INS protein co-treated with Dexamethasone co-treated with 1-Methyl-3-isobutylxanthine co-treated with the compound co-treated with bisphenol A] results in increased expression of CSTF1 mRNA (PMID 28628672)
- [INS protein co-treated with Dexamethasone co-treated with 1-Methyl-3-isobutylxanthine co-treated with the compound co-treated with bisphenol F] results in increased expression of CSTF1 mRNA (PMID 28628672)
- [INS protein co-treated with Dexamethasone co-treated with 1-Methyl-3-isobutylxanthine co-treated with the compound co-treated with bisphenol F] results in increased expression of CSTF3 mRNA (PMID 28628672)
- [INS protein co-treated with Dexamethasone co-treated with 1-Methyl-3-isobutylxanthine co-treated with the compound co-treated with bisphenol F] results in decreased expression of CTBP2 mRNA (PMID 28628672)
- [INS protein co-treated with Dexamethasone co-treated with 1-Methyl-3-isobutylxanthine co-treated with the compound co-treated with bisphenol F] results in decreased expression of CTDSPL mRNA (PMID 28628672)
- [the compound co-treated with juglone] results in decreased expression of CTNNB1 mRNA (PMID 31916655)
- [the compound co-treated with juglone] results in decreased expression of CTNNB1 protein (PMID 31916655)
- [INS protein co-treated with Dexamethasone co-treated with 1-Methyl-3-isobutylxanthine co-treated with the compound co-treated with bisphenol F] results in increased expression of CTNNB1 mRNA (PMID 28628672)
- [INS protein co-treated with Dexamethasone co-treated with 1-Methyl-3-isobutylxanthine co-treated with the compound co-treated with bisphenol S] results in increased expression of CTNNB1 mRNA (PMID 28628672)
- lactacystin inhibits the reaction [the compound results in decreased expression of CTNNB1 protein] (PMID 11756231)
- Lithium Chloride inhibits the reaction [the compound results in increased phosphorylation of CTNNB1 protein] (PMID 12813129)
- [INS protein co-treated with Dexamethasone co-treated with 1-Methyl-3-isobutylxanthine co-treated with the compound co-treated with bisphenol F] results in decreased expression of CTNNBL1 mRNA (PMID 28628672)
- the compound inhibits the reaction [CTSB protein results in increased degradation of MBP protein] (PMID 11071371)
- [INS protein co-treated with Dexamethasone co-treated with 1-Methyl-3-isobutylxanthine co-treated with the compound co-treated with bisphenol A] results in increased expression of CTSC mRNA (PMID 28628672)
- [INS protein co-treated with Dexamethasone co-treated with 1-Methyl-3-isobutylxanthine co-treated with the compound co-treated with bisphenol A] results in increased expression of CTSF mRNA (PMID 28628672)
- [INS protein co-treated with Dexamethasone co-treated with 1-Methyl-3-isobutylxanthine co-treated with the compound co-treated with bisphenol A] results in increased expression of CTSH mRNA (PMID 28628672)
- [INS protein co-treated with Dexamethasone co-treated with 1-Methyl-3-isobutylxanthine co-treated with the compound co-treated with bisphenol S] results in increased expression of CTSH mRNA (PMID 28628672)
- [INS protein co-treated with Dexamethasone co-treated with 1-Methyl-3-isobutylxanthine co-treated with the compound co-treated with bisphenol S] results in decreased expression of CTTNBP2NL mRNA (PMID 28628672)
- [INS protein co-treated with Dexamethasone co-treated with 1-Methyl-3-isobutylxanthine co-treated with the compound co-treated with bisphenol A] results in decreased expression of CUL4B mRNA (PMID 28628672)
- [INS protein co-treated with Dexamethasone co-treated with 1-Methyl-3-isobutylxanthine co-treated with the compound co-treated with bisphenol F] results in decreased expression of CUL9 mRNA (PMID 28628672)
- [INS protein co-treated with Dexamethasone co-treated with 1-Methyl-3-isobutylxanthine co-treated with the compound co-treated with bisphenol S] results in decreased expression of CUL9 mRNA (PMID 28628672)
- [INS protein co-treated with Dexamethasone co-treated with 1-Methyl-3-isobutylxanthine co-treated with the compound co-treated with bisphenol A] results in increased expression of CUTC mRNA (PMID 28628672)
- [INS protein co-treated with Dexamethasone co-treated with 1-Methyl-3-isobutylxanthine co-treated with the compound co-treated with bisphenol F] results in decreased expression of CWC25 mRNA (PMID 28628672)
- [INS protein co-treated with Dexamethasone co-treated with 1-Methyl-3-isobutylxanthine co-treated with the compound co-treated with bisphenol F] results in increased expression of CWC27 mRNA (PMID 28628672)
- [INS protein co-treated with Dexamethasone co-treated with 1-Methyl-3-isobutylxanthine co-treated with the compound co-treated with bisphenol F] results in increased expression of CWF19L1 mRNA (PMID 28628672)
- Dinoprostone inhibits the reaction [the compound inhibits the reaction [Roflumilast inhibits the reaction [Lipopolysaccharides results in increased secretion of CXCL10 protein]]] (PMID 21913898)
- the compound inhibits the reaction [Roflumilast inhibits the reaction [Lipopolysaccharides results in increased secretion of CXCL10 protein]] (PMID 21913898)
- [INS protein co-treated with Dexamethasone co-treated with 1-Methyl-3-isobutylxanthine co-treated with the compound co-treated with bisphenol A] results in increased expression of CXCL12 mRNA (PMID 28628672)
- [INS protein co-treated with Dexamethasone co-treated with 1-Methyl-3-isobutylxanthine co-treated with the compound co-treated with bisphenol A] results in decreased expression of CXCL2 mRNA (PMID 28628672)
- [INS protein co-treated with Dexamethasone co-treated with 1-Methyl-3-isobutylxanthine co-treated with the compound co-treated with bisphenol F] results in decreased expression of CXCL2 mRNA (PMID 28628672)
- [INS protein co-treated with Dexamethasone co-treated with 1-Methyl-3-isobutylxanthine co-treated with the compound co-treated with bisphenol S] results in increased expression of CXCL2 mRNA (PMID 28628672)
- [INS protein co-treated with Dexamethasone co-treated with 1-Methyl-3-isobutylxanthine co-treated with the compound co-treated with bisphenol F] results in decreased expression of CXCL3 mRNA (PMID 28628672)
- [INS protein co-treated with Dexamethasone co-treated with 1-Methyl-3-isobutylxanthine co-treated with the compound co-treated with bisphenol A] results in decreased expression of CXCL5 mRNA (PMID 28628672)
- [INS protein co-treated with Dexamethasone co-treated with 1-Methyl-3-isobutylxanthine co-treated with the compound co-treated with bisphenol F] results in decreased expression of CXCL5 mRNA (PMID 28628672)
- [the compound co-treated with isoeugenol] results in increased expression of CXCL8 mRNA (PMID 21284934)
- the compound inhibits the reaction [Mustard Gas results in increased secretion of CXCL8 protein] (PMID 31048000)
- [INS protein co-treated with Dexamethasone co-treated with 1-Methyl-3-isobutylxanthine co-treated with the compound co-treated with bisphenol A] results in decreased expression of CXCL8 mRNA (PMID 28628672)
- [INS protein co-treated with Dexamethasone co-treated with 1-Methyl-3-isobutylxanthine co-treated with the compound co-treated with bisphenol A] results in decreased expression of CXORF38 mRNA (PMID 28628672)
- [INS protein co-treated with Dexamethasone co-treated with 1-Methyl-3-isobutylxanthine co-treated with the compound co-treated with bisphenol F] results in decreased expression of CXORF38 mRNA (PMID 28628672)
- [INS protein co-treated with Dexamethasone co-treated with 1-Methyl-3-isobutylxanthine co-treated with the compound co-treated with bisphenol S] results in decreased expression of CXXC1 mRNA (PMID 28628672)
- [INS protein co-treated with Dexamethasone co-treated with 1-Methyl-3-isobutylxanthine co-treated with the compound co-treated with bisphenol A] results in decreased expression of CXXC5 mRNA (PMID 28628672)
- [INS protein co-treated with Dexamethasone co-treated with 1-Methyl-3-isobutylxanthine co-treated with the compound co-treated with bisphenol S] results in decreased expression of CYB561 mRNA (PMID 28628672)
- [INS protein co-treated with Dexamethasone co-treated with 1-Methyl-3-isobutylxanthine co-treated with the compound co-treated with bisphenol A] results in increased expression of CYB561A3 mRNA (PMID 28628672)
- [INS protein co-treated with Dexamethasone co-treated with 1-Methyl-3-isobutylxanthine co-treated with the compound] results in increased expression of CYB5A mRNA (PMID 28628672)
- [INS protein co-treated with Dexamethasone co-treated with 1-Methyl-3-isobutylxanthine co-treated with the compound co-treated with bisphenol A] results in increased expression of CYB5D2 mRNA (PMID 28628672)
- [INS protein co-treated with Dexamethasone co-treated with 1-Methyl-3-isobutylxanthine co-treated with the compound co-treated with bisphenol F] results in increased expression of CYB5D2 mRNA (PMID 28628672)
- [INS protein co-treated with Dexamethasone co-treated with 1-Methyl-3-isobutylxanthine co-treated with the compound co-treated with bisphenol F] results in increased expression of CYB5R1 mRNA (PMID 28628672)
- [INS protein co-treated with Dexamethasone co-treated with 1-Methyl-3-isobutylxanthine co-treated with the compound co-treated with bisphenol F] results in increased expression of CYB5R3 mRNA (PMID 28628672)
- [INS protein co-treated with Dexamethasone co-treated with 1-Methyl-3-isobutylxanthine co-treated with the compound co-treated with bisphenol S] results in decreased expression of CYP1B1 mRNA (PMID 28628672)
- [INS protein co-treated with Dexamethasone co-treated with 1-Methyl-3-isobutylxanthine co-treated with the compound co-treated with bisphenol A] results in increased expression of CYP4B1 mRNA (PMID 28628672)
- [INS protein co-treated with Dexamethasone co-treated with 1-Methyl-3-isobutylxanthine co-treated with the compound co-treated with bisphenol S] results in increased expression of CYP51A1 mRNA (PMID 28628672)
- [INS protein co-treated with Dexamethasone co-treated with 1-Methyl-3-isobutylxanthine co-treated with the compound co-treated with bisphenol A] results in increased expression of CYP7B1 mRNA (PMID 28628672)
- [INS protein co-treated with Dexamethasone co-treated with 1-Methyl-3-isobutylxanthine co-treated with the compound co-treated with bisphenol S] results in increased expression of CYP7B1 mRNA (PMID 28628672)
- [INS protein co-treated with Dexamethasone co-treated with 1-Methyl-3-isobutylxanthine co-treated with the compound co-treated with bisphenol F] results in increased expression of CYRIB mRNA (PMID 28628672)
- [INS protein co-treated with Dexamethasone co-treated with 1-Methyl-3-isobutylxanthine co-treated with the compound co-treated with bisphenol F] results in increased expression of CYSTM1 mRNA (PMID 28628672)
- [INS protein co-treated with Dexamethasone co-treated with 1-Methyl-3-isobutylxanthine co-treated with the compound co-treated with bisphenol S] results in increased expression of CYSTM1 mRNA (PMID 28628672)
- [INS protein co-treated with Dexamethasone co-treated with 1-Methyl-3-isobutylxanthine co-treated with the compound co-treated with bisphenol S] results in increased expression of CYTOR mRNA (PMID 28628672)
- [INS protein co-treated with Dexamethasone co-treated with 1-Methyl-3-isobutylxanthine co-treated with the compound co-treated with bisphenol A] results in decreased expression of D2HGDH mRNA (PMID 28628672)
- [INS protein co-treated with Dexamethasone co-treated with 1-Methyl-3-isobutylxanthine co-treated with the compound co-treated with bisphenol F] results in decreased expression of D2HGDH mRNA (PMID 28628672)
- [INS protein co-treated with Dexamethasone co-treated with 1-Methyl-3-isobutylxanthine co-treated with the compound co-treated with bisphenol S] results in decreased expression of D2HGDH mRNA (PMID 28628672)
- [INS protein co-treated with Dexamethasone co-treated with 1-Methyl-3-isobutylxanthine co-treated with the compound co-treated with bisphenol F] results in increased expression of DAAM2 mRNA (PMID 28628672)
- [INS protein co-treated with Dexamethasone co-treated with 1-Methyl-3-isobutylxanthine co-treated with the compound] results in decreased expression of DACT1 mRNA (PMID 28628672)
- [INS protein co-treated with Dexamethasone co-treated with 1-Methyl-3-isobutylxanthine co-treated with the compound co-treated with bisphenol F] results in increased expression of DAD1 mRNA (PMID 28628672)
- [INS protein co-treated with Dexamethasone co-treated with 1-Methyl-3-isobutylxanthine co-treated with the compound co-treated with bisphenol F] results in increased expression of DAGLB mRNA (PMID 28628672)
- [INS protein co-treated with Dexamethasone co-treated with 1-Methyl-3-isobutylxanthine co-treated with the compound co-treated with bisphenol F] results in increased expression of DAP mRNA (PMID 28628672)
- [INS protein co-treated with Dexamethasone co-treated with 1-Methyl-3-isobutylxanthine co-treated with the compound co-treated with bisphenol A] results in decreased expression of DBF4B mRNA (PMID 28628672)
- [INS protein co-treated with Dexamethasone co-treated with 1-Methyl-3-isobutylxanthine co-treated with the compound co-treated with bisphenol S] results in increased expression of DCAKD mRNA (PMID 28628672)
- [INS protein co-treated with Dexamethasone co-treated with 1-Methyl-3-isobutylxanthine co-treated with the compound co-treated with bisphenol A] results in increased expression of DCN mRNA (PMID 28628672)
- [INS protein co-treated with Dexamethasone co-treated with 1-Methyl-3-isobutylxanthine co-treated with the compound co-treated with bisphenol F] results in decreased expression of DCP1A mRNA (PMID 28628672)
- [INS protein co-treated with Dexamethasone co-treated with 1-Methyl-3-isobutylxanthine co-treated with the compound co-treated with bisphenol F] results in decreased expression of DCTD mRNA (PMID 28628672)
- [INS protein co-treated with Dexamethasone co-treated with 1-Methyl-3-isobutylxanthine co-treated with the compound co-treated with bisphenol A] results in increased expression of DCUN1D3 mRNA (PMID 28628672)

Compound: Indomethacin (MeSH D007213)
